OR2AK2 (olfactory receptor, family 2, subfamily AK, member 2)
Signalling relations curated in SPIKE. Organism: Homo sapiens.

- Member of: Olfactory receptors-F2 (family)